The mechanisms underlying the antitumor roles of vitexin in AML cells
Vitexin Attenuates the Growth and Glycolysis of Acute Myeloid Leukemia Cells by Suppressing the HIF‐1α‐Modulated YAP Pathway Under Hypoxic Conditions. Ping Wang, et al. Kaohsiung J Med Sci. 2026 Mar;42(3). PMC12955921, F7

Schematic overview of the mechanisms underlying the antitumor roles of vitexin in AML cells. Under hypoxic conditions, HIF‐1α expression was elevated, which induced the activation of YAP pathway and subsequent AML cell growth and glycolysis. Vitexin treatment prevented hypoxia‐induced growth and glycolysis of AML cells by suppression of HIF‐1α‐modulated YAP pathway

Possible Homo sapiens genes, matched automatically to the figure's text: HIF1A, PCNA, HK2, LDHA
